FOXO3: pathway-derived functional interactions
Reactome functional interaction network. Organism: Homo sapiens.

FOXO3 acts on [activation, catalysis, inhibition, same complex, shared input] SIRT1.
FOXO3 acts on and is inhibited (-) by [activation, inhibition, same complex, shared input] FOXG1.
FOXO3 acts on and is inhibited (-) by [activation, inhibition] MAX, MYC.
FOXO3 is acted on by [activation, catalysis] AKT1, KAT2B, SIRT3.
FOXO3 is acted on by [activation] CHUK, IKBKB, MST1, RAN, SGK1, XPO1.
FOXO3 is acted on by [catalysis] AKT2, AKT3, CDK5, CDK5R1, MAPKAPK5.
FOXO3 is acted on by [expression control] BATF, GATA1, GATA2, JUND, TAL1.
FOXO3 is functionally linked, without direction, to [same complex, same reaction, shared input] SMAD2, SMAD3, SMAD4.
FOXO3 is functionally linked, without direction, to [same complex, shared input] CEBPB, CREBBP, CTNNB1, NFYA, NFYB, NFYC, RUNX3, SFN, YWHAB, YWHAE, YWHAG, YWHAH, YWHAQ, YWHAZ.
FOXO3 is functionally linked, without direction, to [same reaction] ATXN3, DDIT3, FOXO1, FOXO4, NR3C1.
FOXO3 is inhibited by (-) [inhibition, same complex, shared input] EP300.
FOXO3 is inhibited by (-) [inhibition] INS.